MNXR122508: RXN-8831.c

Reaction: NADH (MNXM10) + 2 H(+) (MNXM1) + (2Z,4E)-2-amino-5-methyl-muconate (MNXM9794) = (2Z,4E)-2-amino-5-methyl-muconate semialdehyde (MNXM8052) + NAD(+) (MNXM8) + H2O (WATER)
Mass and charge balanced.
Compounds:
- NADH (MNXM10; chebi:57945), C21H27N7O14P2, charge -2, SMILES NC(=O)C1=CN([C@@H]2O[C@H](COP(=O)([O-])OP(=O)([O-])OC[C@H]3O[C@@H](N4C=NC5=C4N=CN=C5N)[C@H](O)[C@@H]3O)[C@@H](O)[C@H]2O)C=CC1
- H(+) (MNXM1; mnx:PROTON), H, charge 1, SMILES [H+]
- (2Z,4E)-2-amino-5-methyl-muconate (MNXM9794; metacycM:CPD-9150), C7H7NO4, charge -2, SMILES C/C(=C\C=C(/N)C(=O)[O-])C(=O)[O-]
- (2Z,4E)-2-amino-5-methyl-muconate semialdehyde (MNXM8052; metacycM:CPD-9148), C7H8NO3, charge -1, SMILES C/C(C=O)=C\C=C(/N)C(=O)[O-]
- NAD(+) (MNXM8; chebi:57540), C21H26N7O14P2, charge -1, SMILES NC(=O)C1=CC=C[N+]([C@@H]2O[C@H](COP(=O)([O-])OP(=O)([O-])OC[C@H]3O[C@@H](N4C=NC5=C4N=CN=C5N)[C@H](O)[C@@H]3O)[C@@H](O)[C@H]2O)=C1
- H2O (WATER; mnx:WATER), H2O, charge 0, SMILES [H]O[H]
EC numbers: 1.2.1.32 (aminomuconate-semialdehyde dehydrogenase)

The same reaction in each source database:
- MetaCyc RXN-8831: (2Z,4E)-2-amino-5-methyl-muconate semialdehyde + H2O + NAD+ => 2 H+ + (2Z,4E)-2-amino-5-methyl-muconate + NADH
- ModelSEED rxn25178 (RXN-8831.c): H2O + NAD + 2-amino-5-methyl-muconate semialdehyde = NADH + 2 H+ + 2-amino-5-methyl-muconate
